pyridoxal 5'-phosphate synthase
Rhea reaction RHEA:15817 (part 2 of 2)

Enzyme classification: EC 1.4.3.5, pyridoxal 5'-phosphate synthase
Equation: pyridoxamine 5'-phosphate + O2 + H2O = pyridoxal 5'-phosphate + H2O2 + NH4(+)
Left side:
- pyridoxamine 5'-phosphate [pyridoxamine 5'-phosphate(1−)]: CHEBI:58451; formula C8H12N2O5P, charge -1; SMILES Cc1ncc(COP(=O)([O-])[O-])c(C[NH3+])c1O
- O2 [dioxygen]: CHEBI:15379; formula O2, charge 0; SMILES O=O
- H2O [water]: CHEBI:15377; formula H2O, charge 0; SMILES O
Right side:
- pyridoxal 5'-phosphate [pyridoxal 5'-phosphate(2−)]: CHEBI:597326; formula C8H8NO6P, charge -2; SMILES Cc1ncc(COP(=O)([O-])[O-])c(C=O)c1O
- H2O2 [hydrogen peroxide]: CHEBI:16240; formula H2O2, charge 0; SMILES OO
- NH4(+) [ammonium]: CHEBI:28938; formula H4N, charge 1; SMILES [NH4+]
Reaction SMILES (left to right): CC1=C(O)C(C[NH3+])=C(COP(=O)([O-])[O-])C=N1.O=O.[H]O[H]>>[H]C(=O)C1=C(COP(=O)([O-])[O-])C=NC(C)=C1O.[H]OO[H].[H][N+]([H])([H])[H]
Status: approved, chemically balanced.
Gene Ontology function: GO:0004733 pyridoxamine phosphate oxidase activity
Cross-references: EcoCyc PMPOXI-RXN; MetaCyc PMPOXI-RXN; Reactome R-HSA-965079.2; KEGG R00277
Comment: Published in: "Identification of a second pyridoxine (pyridoxamine) 50-phosphate oxidase in Arabidopsis thaliana." Sang Y., Goertzen L.R., Tzou Y.-M., Locy R.D., Singh N.K. Acta Physiol. Plant. 33:559-566(2011)

- Microcystis aeruginosa (strain NIES-843 / IAM M-2473): pdxH, Pyridoxine/pyridoxamine 5'-phosphate oxidase (B0JI39; by sequence model)
- Mus musculus (Mouse): Pnpo, Pyridoxine-5'-phosphate oxidase (Q91XF0; physiological direction left-to-right; by similarity)
- Mycobacterium avium (strain 104): pdxH, Pyridoxine/pyridoxamine 5'-phosphate oxidase (A0QBI8; by sequence model)
- Mycobacterium bovis (strain ATCC BAA-935 / AF2122/97): pdxH, Pyridoxine/pyridoxamine 5'-phosphate oxidase (P65683; by sequence model)
- Mycobacterium bovis (strain BCG / Pasteur 1173P2): pdxH, Pyridoxine/pyridoxamine 5'-phosphate oxidase (A1KLV7; by sequence model)
- Mycobacterium bovis (strain BCG / Tokyo 172 / ATCC 35737 / TMC 1019): pdxH, Pyridoxine/pyridoxamine 5'-phosphate oxidase (C1AF78; by sequence model)
- Mycobacterium leprae (strain TN): pdxH, Pyridoxine/pyridoxamine 5'-phosphate oxidase (O33065; by sequence model)
- Mycobacterium sp. (strain JLS): pdxH, Pyridoxine/pyridoxamine 5'-phosphate oxidase (A3Q628; by sequence model)
- Mycobacterium sp. (strain KMS): pdxH, Pyridoxine/pyridoxamine 5'-phosphate oxidase (A1ULM8; by sequence model)
- Mycobacterium sp. (strain MCS): pdxH, Pyridoxine/pyridoxamine 5'-phosphate oxidase (Q1B3H2; by sequence model)
- Mycobacterium tuberculosis (strain ATCC 25177 / H37Ra): pdxH, Pyridoxine/pyridoxamine 5'-phosphate oxidase (A5U5V8; by sequence model)
- Mycobacterium tuberculosis (strain CDC 1551 / Oshkosh): pdxH, Pyridoxine/pyridoxamine 5'-phosphate oxidase (P9WIJ0; by sequence model)
- Mycolicibacterium gilvum (strain PYR-GCK) (Mycobacterium gilvum (strain PYR-GCK)): pdxH, Pyridoxine/pyridoxamine 5'-phosphate oxidase (A4T792; by sequence model)
- Mycolicibacterium paratuberculosis (strain ATCC BAA-968 / K-10) (Mycobacterium paratuberculosis): pdxH, Pyridoxine/pyridoxamine 5'-phosphate oxidase (Q742K7; by sequence model)
- Mycolicibacterium smegmatis (strain ATCC 700084 / mc(2)155) (Mycobacterium smegmatis): pdxH, Pyridoxine/pyridoxamine 5'-phosphate oxidase (A0R420; by sequence model)
- Mycolicibacterium vanbaalenii (strain DSM 7251 / JCM 13017 / BCRC 16820 / KCTC 9966 / NRRL B-24157 / PYR-1) (Mycobacterium vanbaalenii): pdxH, Pyridoxine/pyridoxamine 5'-phosphate oxidase (A1TF46; by sequence model)
- Myxococcus xanthus: pdxH, Pyridoxine/pyridoxamine 5'-phosphate oxidase (P21159; by sequence model)
- Myxococcus xanthus (strain DK1622): pdxH, Pyridoxine/pyridoxamine 5'-phosphate oxidase (Q1DCS1; by sequence model)
- Neisseria gonorrhoeae (strain ATCC 700825 / FA 1090): pdxH, Pyridoxine/pyridoxamine 5'-phosphate oxidase (Q5F8V2; by sequence model)
- Neisseria gonorrhoeae (strain NCCP11945): pdxH, Pyridoxine/pyridoxamine 5'-phosphate oxidase (B4RM90; by sequence model)
- Neisseria meningitidis serogroup A / serotype 4A (strain DSM 15465 / Z2491): pdxH, Pyridoxine/pyridoxamine 5'-phosphate oxidase (Q9JTZ1; by sequence model)
- Neisseria meningitidis serogroup B (strain ATCC BAA-335 / MC58): pdxH, Pyridoxine/pyridoxamine 5'-phosphate oxidase (Q9JYZ5; by sequence model)
- Neisseria meningitidis serogroup C (strain 053442): pdxH, Pyridoxine/pyridoxamine 5'-phosphate oxidase (A9M007; by sequence model)
- Neisseria meningitidis serogroup C / serotype 2a (strain ATCC 700532 / DSM 15464 / FAM18): pdxH, Pyridoxine/pyridoxamine 5'-phosphate oxidase (A1KUI2; by sequence model)
- Nitrobacter hamburgensis (strain DSM 10229 / NCIMB 13809 / X14): pdxH, Pyridoxine/pyridoxamine 5'-phosphate oxidase (Q1QQ51; by sequence model)
- Nitrobacter winogradskyi (strain ATCC 25391 / DSM 10237 / CIP 104748 / NCIMB 11846 / Nb-255): pdxH, Pyridoxine/pyridoxamine 5'-phosphate oxidase (Q3SV02; by sequence model)
- Nocardia farcinica (strain IFM 10152): pdxH, Pyridoxine/pyridoxamine 5'-phosphate oxidase (Q5Z236; by sequence model)
- Nocardioides sp. (strain ATCC BAA-499 / JS614): pdxH, Pyridoxine/pyridoxamine 5'-phosphate oxidase (A1SEM4; by sequence model)
- Nostoc punctiforme (strain ATCC 29133 / PCC 73102): pdxH, Pyridoxine/pyridoxamine 5'-phosphate oxidase (B2IX27; by sequence model)
- Nostoc sp. (strain PCC 7120 / SAG 25.82 / UTEX 2576): pdxH, Pyridoxine/pyridoxamine 5'-phosphate oxidase (Q8YXG5; by sequence model)
- Novosphingobium aromaticivorans (strain ATCC 700278 / DSM 12444 / CCUG 56034 / CIP 105152 / NBRC 16084 / F199): pdxH, Pyridoxine/pyridoxamine 5'-phosphate oxidase (Q2GCC6; by sequence model)
- Paraburkholderia phymatum (strain DSM 17167 / CIP 108236 / LMG 21445 / STM815) (Burkholderia phymatum): pdxH, Pyridoxine/pyridoxamine 5'-phosphate oxidase (B2JDT0; by sequence model)
- Paraburkholderia phytofirmans (strain DSM 17436 / LMG 22146 / PsJN) (Burkholderia phytofirmans): pdxH, Pyridoxine/pyridoxamine 5'-phosphate oxidase (B2SY78; by sequence model)
- Paraburkholderia xenovorans (strain LB400): pdxH, Pyridoxine/pyridoxamine 5'-phosphate oxidase (Q13UP6; by sequence model)
- Paracidovorax citrulli (strain AAC00-1) (Acidovorax citrulli): pdxH, Pyridoxine/pyridoxamine 5'-phosphate oxidase (A1TQY3; by sequence model)
- Paracoccus denitrificans (strain Pd 1222): pdxH, Pyridoxine/pyridoxamine 5'-phosphate oxidase (A1B0C6; by sequence model)
- Paramagnetospirillum magneticum (strain ATCC 700264 / AMB-1) (Magnetospirillum magneticum): pdxH, Pyridoxine/pyridoxamine 5'-phosphate oxidase (Q2W8Y5; by sequence model)
- Parvibaculum lavamentivorans (strain DS-1 / DSM 13023 / NCIMB 13966): pdxH, Pyridoxine/pyridoxamine 5'-phosphate oxidase (A7HR80; by sequence model)
- Pectobacterium atrosepticum (strain SCRI 1043 / ATCC BAA-672) (Erwinia carotovora subsp. atroseptica): pdxH, Pyridoxine/pyridoxamine 5'-phosphate oxidase (Q6D5V3; by sequence model)
- Pelagibacter ubique (strain HTCC1062): pdxH, Pyridoxine/pyridoxamine 5'-phosphate oxidase (Q4FN05; by sequence model)
- Photobacterium profundum (strain SS9): pdxH, Pyridoxine/pyridoxamine 5'-phosphate oxidase (Q6LFS0; by sequence model)
- Photorhabdus laumondii subsp. laumondii (strain DSM 15139 / CIP 105565 / TT01) (Photorhabdus luminescens subsp. laumondii): pdxH, Pyridoxine/pyridoxamine 5'-phosphate oxidase (Q7N3W5; by sequence model)
- Polaromonas naphthalenivorans (strain CJ2): pdxH, Pyridoxine/pyridoxamine 5'-phosphate oxidase (A1VRL0; by sequence model)
- Polaromonas sp. (strain JS666 / ATCC BAA-500): pdxH, Pyridoxine/pyridoxamine 5'-phosphate oxidase (Q126S5; by sequence model)
- Polynucleobacter asymbioticus (strain DSM 18221 / CIP 109841 / QLW-P1DMWA-1) (Polynucleobacter necessarius subsp. asymbioticus): pdxH, Pyridoxine/pyridoxamine 5'-phosphate oxidase (A4SWL7; by sequence model)
- Porphyromonas gingivalis (strain ATCC 33277 / DSM 20709 / CIP 103683 / JCM 12257 / NCTC 11834 / 2561): pdxH, Pyridoxine/pyridoxamine 5'-phosphate oxidase (B2RHS7; by sequence model)
- Porphyromonas gingivalis (strain ATCC BAA-308 / W83): pdxH, Pyridoxine/pyridoxamine 5'-phosphate oxidase (Q7MU50; by sequence model)
- Prochlorococcus marinus (strain MIT 9303): pdxH, Pyridoxine/pyridoxamine 5'-phosphate oxidase (A2CDU4; by sequence model)
- Prochlorococcus marinus (strain MIT 9313): pdxH, Pyridoxine/pyridoxamine 5'-phosphate oxidase (Q7V3Y6; by sequence model)
- Proteus mirabilis (strain HI4320): pdxH, Pyridoxine/pyridoxamine 5'-phosphate oxidase (B4EWL7; by sequence model)
- Pseudoalteromonas atlantica (strain T6c / ATCC BAA-1087): pdxH, Pyridoxine/pyridoxamine 5'-phosphate oxidase (Q15R35; by sequence model)
- Pseudoalteromonas translucida (strain TAC 125): pdxH, Pyridoxine/pyridoxamine 5'-phosphate oxidase (Q3IDP4; by sequence model)
- Pseudomonas aeruginosa (strain ATCC 15692 / DSM 22644 / CIP 104116 / JCM 14847 / LMG 12228 / 1C / PRS 101 / PAO1): pdxH, Pyridoxine/pyridoxamine 5'-phosphate oxidase (Q9I4S5; by sequence model)
- Pseudomonas aeruginosa (strain LESB58): pdxH, Pyridoxine/pyridoxamine 5'-phosphate oxidase (B7UXE2; by sequence model)
- Pseudomonas aeruginosa (strain UCBPP-PA14): pdxH, Pyridoxine/pyridoxamine 5'-phosphate oxidase (Q02IL5; by sequence model)
- Pseudomonas entomophila (strain DSM 28517 / CCUG 61470 / CECT 7985 / L48): pdxH, Pyridoxine/pyridoxamine 5'-phosphate oxidase (Q1IDT9; by sequence model)
- Pseudomonas fluorescens (strain ATCC BAA-477 / NRRL B-23932 / Pf-5): pdxH, Pyridoxine/pyridoxamine 5'-phosphate oxidase (Q4KH71; by sequence model)
- Pseudomonas fluorescens (strain Pf0-1): pdxH, Pyridoxine/pyridoxamine 5'-phosphate oxidase (Q3KGY4; by sequence model)
- Pseudomonas fluorescens (strain SBW25): pdxH, Pyridoxine/pyridoxamine 5'-phosphate oxidase (C3K863; by sequence model)
- Pseudomonas paraeruginosa (strain DSM 24068 / PA7) (Pseudomonas aeruginosa (strain PA7)): pdxH, Pyridoxine/pyridoxamine 5'-phosphate oxidase (A6V9E9; by sequence model)
- Pseudomonas putida (strain ATCC 47054 / DSM 6125 / CFBP 8728 / NCIMB 11950 / KT2440): pdxH, Pyridoxine/pyridoxamine 5'-phosphate oxidase (Q88NS5; by sequence model)
- Pseudomonas putida (strain ATCC 700007 / DSM 6899 / JCM 31910 / BCRC 17059 / LMG 24140 / F1): pdxH, Pyridoxine/pyridoxamine 5'-phosphate oxidase (A5VZL6; by sequence model)
- Pseudomonas putida (strain GB-1): pdxH, Pyridoxine/pyridoxamine 5'-phosphate oxidase (B0KUA9; by sequence model)
- Pseudomonas putida (strain W619): pdxH, Pyridoxine/pyridoxamine 5'-phosphate oxidase (B1J1C4; by sequence model)
- Pseudomonas savastanoi pv. phaseolicola (strain 1448A / Race 6) (Pseudomonas syringae pv. phaseolicola (strain 1448A / Race 6)): pdxH, Pyridoxine/pyridoxamine 5'-phosphate oxidase (Q48LQ7; by sequence model)
- Pseudomonas syringae pv. syringae (strain B728a): pdxH, Pyridoxine/pyridoxamine 5'-phosphate oxidase (Q4ZPN9; by sequence model)
- Pseudomonas syringae pv. tomato (strain ATCC BAA-871 / DC3000): pdxH, Pyridoxine/pyridoxamine 5'-phosphate oxidase (Q87XR0; by sequence model)
- Psychrobacter arcticus (strain DSM 17307 / VKM B-2377 / 273-4): pdxH, Pyridoxine/pyridoxamine 5'-phosphate oxidase (Q4FS02; by sequence model)
- Psychrobacter cryohalolentis (strain ATCC BAA-1226 / DSM 17306 / VKM B-2378 / K5): pdxH, Pyridoxine/pyridoxamine 5'-phosphate oxidase (Q1QC15; by sequence model)
- Psychrobacter sp. (strain PRwf-1): pdxH, Pyridoxine/pyridoxamine 5'-phosphate oxidase (A5WEW5; by sequence model)
- Psychromonas ingrahamii (strain DSM 17664 / CCUG 51855 / 37): pdxH, Pyridoxine/pyridoxamine 5'-phosphate oxidase (A1SUY2; by sequence model)
- Ralstonia nicotianae (strain ATCC BAA-1114 / GMI1000) (Ralstonia solanacearum): pdxH2, Pyridoxine/pyridoxamine 5'-phosphate oxidase 2 (Q8XS03; by sequence model); pdxH1, Pyridoxine/pyridoxamine 5'-phosphate oxidase 1 (Q8Y1C3; by sequence model)
- Ralstonia pickettii (strain 12J): pdxH, Pyridoxine/pyridoxamine 5'-phosphate oxidase (B2U826; by sequence model)
- Rattus norvegicus (Rat): Pnpo, Pyridoxine-5'-phosphate oxidase (O88794; physiological direction left-to-right; curator inference; PMID:9601034)
- Rhizobium etli (strain ATCC 51251 / DSM 11541 / JCM 21823 / NBRC 15573 / CFN 42): pdxH, Pyridoxine/pyridoxamine 5'-phosphate oxidase (Q2KBN4; by sequence model)
- Rhizobium etli (strain CIAT 652): pdxH, Pyridoxine/pyridoxamine 5'-phosphate oxidase (B3PSA1; by sequence model)
- Rhizobium johnstonii (strain DSM 114642 / LMG 32736 / 3841) (Rhizobium leguminosarum bv. viciae): pdxH, Pyridoxine/pyridoxamine 5'-phosphate oxidase (Q1MKJ4; by sequence model)
- Rhizobium leguminosarum bv. trifolii (strain WSM2304): pdxH, Pyridoxine/pyridoxamine 5'-phosphate oxidase (B5ZSU2; by sequence model)
- Rhizobium meliloti (strain 1021) (Ensifer meliloti) (Sinorhizobium meliloti): pdxH, Pyridoxine/pyridoxamine 5'-phosphate oxidase (Q92RH8; by sequence model)
- Rhizobium rhizogenes (strain K84 / ATCC BAA-868) (Agrobacterium radiobacter): pdxH, Pyridoxine/pyridoxamine 5'-phosphate oxidase (B9JAN3; by sequence model)
- Rhizorhabdus wittichii (strain DSM 6014 / CCUG 31198 / JCM 15750 / NBRC 105917 / EY 4224 / RW1) (Sphingomonas wittichii): pdxH, Pyridoxine/pyridoxamine 5'-phosphate oxidase (A5VFM5; by sequence model)
- Rhodococcus jostii (strain RHA1): pdxH, Pyridoxine/pyridoxamine 5'-phosphate oxidase (Q0S6R1; by sequence model)
- Rhodopirellula baltica (strain DSM 10527 / NCIMB 13988 / SH1): pdxH, Pyridoxine/pyridoxamine 5'-phosphate oxidase (Q7UKQ9; by sequence model)
- Rhodopseudomonas palustris (strain ATCC BAA-98 / CGA009): pdxH, Pyridoxine/pyridoxamine 5'-phosphate oxidase (Q6NAI9; by sequence model)
- Rhodopseudomonas palustris (strain BisA53): pdxH, Pyridoxine/pyridoxamine 5'-phosphate oxidase (Q07HS0; by sequence model)
- Rhodopseudomonas palustris (strain BisB18): pdxH, Pyridoxine/pyridoxamine 5'-phosphate oxidase (Q21A86; by sequence model)
- Rhodopseudomonas palustris (strain BisB5): pdxH, Pyridoxine/pyridoxamine 5'-phosphate oxidase (Q13BJ4; by sequence model)
- Rhodopseudomonas palustris (strain HaA2): pdxH, Pyridoxine/pyridoxamine 5'-phosphate oxidase (Q2J0U5; by sequence model)
- Rhodopseudomonas palustris (strain TIE-1): pdxH, Pyridoxine/pyridoxamine 5'-phosphate oxidase (B3QIK5; by sequence model)
- Rhodospirillum rubrum (strain ATCC 11170 / ATH 1.1.1 / DSM 467 / LMG 4362 / NCIMB 8255 / S1): pdxH, Pyridoxine/pyridoxamine 5'-phosphate oxidase (Q2RR21; by sequence model)
- Rippkaea orientalis (strain PCC 8801 / RF-1) (Cyanothece sp. (strain PCC 8801)): pdxH, Pyridoxine/pyridoxamine 5'-phosphate oxidase (B7JZR4; by sequence model)
- Roseobacter denitrificans (strain ATCC 33942 / OCh 114) (Erythrobacter sp. (strain OCh 114)) (Roseobacter denitrificans): pdxH, Pyridoxine/pyridoxamine 5'-phosphate oxidase (Q163Z1; by sequence model)
- Rubrobacter xylanophilus (strain DSM 9941 / JCM 11954 / NBRC 16129 / PRD-1): pdxH, Pyridoxine/pyridoxamine 5'-phosphate oxidase (Q1ATH8; by sequence model)
- Ruegeria pomeroyi (strain ATCC 700808 / DSM 15171 / DSS-3) (Silicibacter pomeroyi): pdxH, Pyridoxine/pyridoxamine 5'-phosphate oxidase (Q5LRI7; by sequence model)
- Ruegeria sp. (strain TM1040) (Silicibacter sp.): pdxH, Pyridoxine/pyridoxamine 5'-phosphate oxidase (Q1GHI5; by sequence model)
- Ruthia magnifica subsp. Calyptogena magnifica: pdxH, Pyridoxine/pyridoxamine 5'-phosphate oxidase (A1AW86; by sequence model)
- Saccharomyces cerevisiae (strain ATCC 204508 / S288c) (Baker's yeast): PDX3, Pyridoxamine 5'-phosphate oxidase (P38075)
- Saccharophagus degradans (strain 2-40 / ATCC 43961 / DSM 17024): pdxH, Pyridoxine/pyridoxamine 5'-phosphate oxidase (Q21IG1; by sequence model)
- Saccharopolyspora erythraea (strain ATCC 11635 / DSM 40517 / JCM 4748 / NBRC 13426 / NCIMB 8594 / NRRL 2338): pdxH, Pyridoxine/pyridoxamine 5'-phosphate oxidase (A4F7G2; by sequence model)
- Salinibacter ruber (strain DSM 13855 / M31): pdxH, Pyridoxine/pyridoxamine 5'-phosphate oxidase (Q2S544; by sequence model)
- Salinispora arenicola (strain CNS-205): pdxH, Pyridoxine/pyridoxamine 5'-phosphate oxidase (A8M0C0; by sequence model)
- Salmonella agona (strain SL483): pdxH, Pyridoxine/pyridoxamine 5'-phosphate oxidase (B5F6J9; by sequence model)
- Salmonella choleraesuis (strain SC-B67): pdxH, Pyridoxine/pyridoxamine 5'-phosphate oxidase (Q57PI9; by sequence model)
- Salmonella dublin (strain CT_02021853): pdxH, Pyridoxine/pyridoxamine 5'-phosphate oxidase (B5FIF5; by sequence model)
- Salmonella enteritidis PT4 (strain P125109): pdxH, Pyridoxine/pyridoxamine 5'-phosphate oxidase (B5QV11; by sequence model)
- Salmonella gallinarum (strain 287/91 / NCTC 13346): pdxH, Pyridoxine/pyridoxamine 5'-phosphate oxidase (B5RAL1; by sequence model)
- Salmonella heidelberg (strain SL476): pdxH, Pyridoxine/pyridoxamine 5'-phosphate oxidase (B4THC5; by sequence model)
- Salmonella newport (strain SL254): pdxH, Pyridoxine/pyridoxamine 5'-phosphate oxidase (B4T585; by sequence model)
- Salmonella paratyphi A (strain AKU_12601): pdxH, Pyridoxine/pyridoxamine 5'-phosphate oxidase (B5BKC1; by sequence model)
- Salmonella paratyphi A (strain ATCC 9150 / SARB42): pdxH, Pyridoxine/pyridoxamine 5'-phosphate oxidase (Q5PIK6; by sequence model)
- Salmonella paratyphi B (strain ATCC BAA-1250 / SPB7): pdxH, Pyridoxine/pyridoxamine 5'-phosphate oxidase (A9N035; by sequence model)
- Salmonella paratyphi C (strain RKS4594): pdxH, Pyridoxine/pyridoxamine 5'-phosphate oxidase (C0Q5T4; by sequence model)
- Salmonella schwarzengrund (strain CVM19633): pdxH, Pyridoxine/pyridoxamine 5'-phosphate oxidase (B4TV07; by sequence model)
- Salmonella typhi: pdxH, Pyridoxine/pyridoxamine 5'-phosphate oxidase (Q8Z6Q2; by sequence model)
- Salmonella typhimurium (strain LT2 / SGSC1412 / ATCC 700720): pdxH, Pyridoxine/pyridoxamine 5'-phosphate oxidase (Q8ZPM9; by sequence model)
- Schizosaccharomyces pombe (strain 972 / ATCC 24843) (Fission yeast): SPAC1093.02, Probable pyridoxamine 5'-phosphate oxidase (Q9UTQ1)
- Serratia proteamaculans (strain 568): pdxH, Pyridoxine/pyridoxamine 5'-phosphate oxidase (A8GDX9; by sequence model)
- Shewanella amazonensis (strain ATCC BAA-1098 / SB2B): pdxH, Pyridoxine/pyridoxamine 5'-phosphate oxidase (A1S710; by sequence model)
- Shewanella baltica (strain OS155 / ATCC BAA-1091): pdxH, Pyridoxine/pyridoxamine 5'-phosphate oxidase (A3D3G4; by sequence model)
- Shewanella baltica (strain OS185): pdxH, Pyridoxine/pyridoxamine 5'-phosphate oxidase (A6WM67; by sequence model)
- Shewanella baltica (strain OS195): pdxH, Pyridoxine/pyridoxamine 5'-phosphate oxidase (A9KY72; by sequence model)
- Shewanella baltica (strain OS223): pdxH, Pyridoxine/pyridoxamine 5'-phosphate oxidase (B8EAI0; by sequence model)
- Shewanella denitrificans (strain OS217 / ATCC BAA-1090 / DSM 15013): pdxH, Pyridoxine/pyridoxamine 5'-phosphate oxidase (Q12LW9; by sequence model)
- Shewanella frigidimarina (strain NCIMB 400): pdxH, Pyridoxine/pyridoxamine 5'-phosphate oxidase (Q083L3; by sequence model)
- Shewanella halifaxensis (strain HAW-EB4): pdxH, Pyridoxine/pyridoxamine 5'-phosphate oxidase (B0TQX6; by sequence model)
- Shewanella loihica (strain ATCC BAA-1088 / PV-4): pdxH, Pyridoxine/pyridoxamine 5'-phosphate oxidase (A3QDE1; by sequence model)
- Shewanella oneidensis (strain ATCC 700550 / JCM 31522 / CIP 106686 / LMG 19005 / NCIMB 14063 / MR-1): pdxH, Pyridoxine/pyridoxamine 5'-phosphate oxidase (Q8ED71; by sequence model)
- Shewanella pealeana (strain ATCC 700345 / ANG-SQ1): pdxH, Pyridoxine/pyridoxamine 5'-phosphate oxidase (A8H5G0; by sequence model)
- Shewanella putrefaciens (strain CN-32 / ATCC BAA-453): pdxH, Pyridoxine/pyridoxamine 5'-phosphate oxidase (A4Y5Z1; by sequence model)
- Shewanella sediminis (strain HAW-EB3): pdxH, Pyridoxine/pyridoxamine 5'-phosphate oxidase (A8FWJ0; by sequence model)
- Shewanella sp. (strain ANA-3): pdxH, Pyridoxine/pyridoxamine 5'-phosphate oxidase (A0KVP0; by sequence model)
- Shewanella sp. (strain MR-4): pdxH, Pyridoxine/pyridoxamine 5'-phosphate oxidase (Q0HJY0; by sequence model)
- Shewanella sp. (strain MR-7): pdxH, Pyridoxine/pyridoxamine 5'-phosphate oxidase (Q0HW76; by sequence model)
- Shewanella sp. (strain W3-18-1): pdxH, Pyridoxine/pyridoxamine 5'-phosphate oxidase (A1RKK6; by sequence model)
- Shewanella woodyi (strain ATCC 51908 / MS32): pdxH, Pyridoxine/pyridoxamine 5'-phosphate oxidase (B1KRD7; by sequence model)
- Shigella boydii serotype 18 (strain CDC 3083-94 / BS512): pdxH, Pyridoxine/pyridoxamine 5'-phosphate oxidase (B2U2D8; by sequence model)
- Shigella boydii serotype 4 (strain Sb227): pdxH, Pyridoxine/pyridoxamine 5'-phosphate oxidase (Q320Z5; by sequence model)
- Shigella dysenteriae serotype 1 (strain Sd197): pdxH, Pyridoxine/pyridoxamine 5'-phosphate oxidase (Q32FD5; by sequence model)
- Shigella flexneri: pdxH, Pyridoxine/pyridoxamine 5'-phosphate oxidase (P0AFI8; by sequence model)
- Shigella flexneri serotype 5b (strain 8401): pdxH, Pyridoxine/pyridoxamine 5'-phosphate oxidase (Q0T4D9; by sequence model)
- Shigella sonnei (strain Ss046): pdxH, Pyridoxine/pyridoxamine 5'-phosphate oxidase (Q3Z1Z4; by sequence model)
- Sinorhizobium fredii (strain NBRC 101917 / NGR234): pdxH, Pyridoxine/pyridoxamine 5'-phosphate oxidase (C3MHI2; by sequence model)
- Sinorhizobium medicae (strain WSM419) (Ensifer medicae): pdxH, Pyridoxine/pyridoxamine 5'-phosphate oxidase (A6U6T5; by sequence model)
- Sodalis glossinidius (strain morsitans): pdxH, Pyridoxine/pyridoxamine 5'-phosphate oxidase (Q2NT03; by sequence model)
- Sphingopyxis alaskensis (strain DSM 13593 / LMG 18877 / RB2256) (Sphingomonas alaskensis): pdxH, Pyridoxine/pyridoxamine 5'-phosphate oxidase (Q1GVE7; by sequence model)
- Streptomyces avermitilis (strain ATCC 31267 / DSM 46492 / JCM 5070 / NBRC 14893 / NCIMB 12804 / NRRL 8165 / MA-4680): pdxH, Pyridoxine/pyridoxamine 5'-phosphate oxidase (Q82GN9; by sequence model)
- Streptomyces coelicolor (strain ATCC BAA-471 / A3(2) / M145): pdxH, Pyridoxine/pyridoxamine 5'-phosphate oxidase (Q9K3V7; by sequence model)
- Stutzerimonas stutzeri (strain A1501) (Pseudomonas stutzeri): pdxH, Pyridoxine/pyridoxamine 5'-phosphate oxidase (A4VJR0; by sequence model)
- Synechocystis sp. (strain ATCC 27184 / PCC 6803 / Kazusa): pdxH, Pyridoxine/pyridoxamine 5'-phosphate oxidase (P74211; by sequence model)
- Teredinibacter turnerae (strain ATCC 39867 / T7901): pdxH, Pyridoxine/pyridoxamine 5'-phosphate oxidase (C5BN92; by sequence model)
- Thermobifida fusca (strain YX): pdxH, Pyridoxine/pyridoxamine 5'-phosphate oxidase (Q47TD1; by sequence model)
- Thermosynechococcus vestitus (strain NIES-2133 / IAM M-273 / BP-1): pdxH, Pyridoxine/pyridoxamine 5'-phosphate oxidase (Q8DLZ5; by sequence model)
- Trichormus variabilis (strain ATCC 29413 / PCC 7937) (Anabaena variabilis): pdxH, Pyridoxine/pyridoxamine 5'-phosphate oxidase (Q3MFQ5; by sequence model)
- Verminephrobacter eiseniae (strain EF01-2): pdxH, Pyridoxine/pyridoxamine 5'-phosphate oxidase (A1WL02; by sequence model)
- Vesicomyosocius okutanii subsp. Calyptogena okutanii (strain HA): pdxH, Pyridoxine/pyridoxamine 5'-phosphate oxidase (A5CX08; by sequence model)
- Vibrio atlanticus (strain LGP32) (Vibrio splendidus (strain Mel32)): pdxH, Pyridoxine/pyridoxamine 5'-phosphate oxidase (B7VPY4; by sequence model)
- Vibrio campbellii (strain ATCC BAA-1116): pdxH, Pyridoxine/pyridoxamine 5'-phosphate oxidase (A7N7P0; by sequence model)
- Vibrio cholerae serotype O1 (strain ATCC 39315 / El Tor Inaba N16961): pdxH, Pyridoxine/pyridoxamine 5'-phosphate oxidase (Q9KKM4; by sequence model)
- Vibrio cholerae serotype O1 (strain ATCC 39541 / Classical Ogawa 395 / O395): pdxH, Pyridoxine/pyridoxamine 5'-phosphate oxidase (A5F176; by sequence model)
- Vibrio cholerae serotype O1 (strain M66-2): pdxH, Pyridoxine/pyridoxamine 5'-phosphate oxidase (C3LWZ1; by sequence model)
- Vibrio parahaemolyticus serotype O3:K6 (strain RIMD 2210633): pdxH, Pyridoxine/pyridoxamine 5'-phosphate oxidase (Q87FE9; by sequence model)
- Vibrio vulnificus (strain CMCP6): pdxH, Pyridoxine/pyridoxamine 5'-phosphate oxidase (Q8D510; by sequence model)
- Vibrio vulnificus (strain YJ016): pdxH, Pyridoxine/pyridoxamine 5'-phosphate oxidase (Q7MBT9; by sequence model)
- Wigglesworthia glossinidia brevipalpis: pdxH, Pyridoxine/pyridoxamine 5'-phosphate oxidase (Q8D2L7; by sequence model)
- Wolbachia pipientis wMel: pdxH, Pyridoxine/pyridoxamine 5'-phosphate oxidase (Q73G09; by sequence model)
- Xanthobacter versatilis: pdxH, Pyridoxine/pyridoxamine 5'-phosphate oxidase (A7II77; by sequence model)
- Xanthomonas campestris pv. campestris (strain 8004): pdxH, Pyridoxine/pyridoxamine 5'-phosphate oxidase (Q4UX84; by sequence model)
- Xanthomonas campestris pv. campestris (strain ATCC 33913 / DSM 3586 / NCPPB 528 / LMG 568 / P 25): pdxH, Pyridoxine/pyridoxamine 5'-phosphate oxidase (Q8P6X5; by sequence model)
- Xanthomonas citri pv. citri (strain 306): pdxH, Pyridoxine/pyridoxamine 5'-phosphate oxidase (Q8PI89; by sequence model)
- Xanthomonas euvesicatoria pv. vesicatoria (strain 85-10) (Xanthomonas campestris pv. vesicatoria): pdxH, Pyridoxine/pyridoxamine 5'-phosphate oxidase (Q3BQS3; by sequence model)
- Xanthomonas oryzae pv. oryzae (strain KACC10331 / KXO85): pdxH, Pyridoxine/pyridoxamine 5'-phosphate oxidase (Q5H3H2; by sequence model)
- Xanthomonas oryzae pv. oryzae (strain MAFF 311018): pdxH, Pyridoxine/pyridoxamine 5'-phosphate oxidase (Q2P6C7; by sequence model)
- Xylella fastidiosa (strain 9a5c): pdxH, Pyridoxine/pyridoxamine 5'-phosphate oxidase (Q9PDP2; by sequence model)
- Xylella fastidiosa (strain Temecula1 / ATCC 700964): pdxH, Pyridoxine/pyridoxamine 5'-phosphate oxidase (Q87DU7; by sequence model)
- Yersinia enterocolitica serotype O:8 / biotype 1B (strain NCTC 13174 / 8081): pdxH, Pyridoxine/pyridoxamine 5'-phosphate oxidase (A1JNV9; by sequence model)
- Yersinia pestis: pdxH, Pyridoxine/pyridoxamine 5'-phosphate oxidase (Q8ZE19; by sequence model)
- Yersinia pestis bv. Antiqua (strain Angola): pdxH, Pyridoxine/pyridoxamine 5'-phosphate oxidase (A9QZ96; by sequence model)
- Yersinia pestis bv. Antiqua (strain Antiqua): pdxH, Pyridoxine/pyridoxamine 5'-phosphate oxidase (Q1C790; by sequence model)
- Yersinia pestis bv. Antiqua (strain Nepal516): pdxH, Pyridoxine/pyridoxamine 5'-phosphate oxidase (Q1CIM4; by sequence model)
- Yersinia pseudotuberculosis serotype I (strain IP32953): pdxH, Pyridoxine/pyridoxamine 5'-phosphate oxidase (Q66A48; by sequence model)
- Yersinia pseudotuberculosis serotype O:1b (strain IP 31758): pdxH, Pyridoxine/pyridoxamine 5'-phosphate oxidase (A7FHL9; by sequence model)
- Zymomonas mobilis subsp. mobilis (strain ATCC 31821 / ZM4 / CP4): pdxH, Pyridoxine/pyridoxamine 5'-phosphate oxidase (Q9RNP3; by sequence model)

Literature: PMID:11786019, PMID:7860596, PMID:17224143, PMID:9693059, PMID:17873088
